Organism: Arabidopsis thaliana
Source: AGRIS AtRegNet

Activated targets (1):
- ORA47 (AT1G74930), Integrase-type DNA-binding superfamily protein: direct, PMID 26974851

Targets with no stated sign (1):
- CYP98A3 (AT2G40890), cytochrome P450, family 98, subfamily A, polypeptide 3: direct, PMID 25533953

Regulon: HB6 regulon
Regulator gene: AT2G22430, homeobox protein 6
